# Arginine hydrochloride (USP)
KEGG drug D01126
Also called: L-Arginine hydrochloride (JP19); R-gene (TN)

## Properties
  Formula: C6H14N4O2. HCl
  Exact mass: 210.0884
  Mol weight: 210.66

## Efficacy
  Antihyperammonemic, Diagnostic agent

## Classification
  Anatomical Therapeutic Chemical (ATC) classification > B BLOOD AND BLOOD FORMING ORGANS > B05 BLOOD SUBSTITUTES AND PERFUSION SOLUTIONS > B05X I.V. SOLUTION ADDITIVES > B05XB Amino acids > B05XB01 Arginine hydrochloride
  Therapeutic category of drugs in Japan > 3  Agents affecting metabolism > 39  Other agents affecting metabolism > 399  Miscellaneous > 3999  Others
  Therapeutic category of drugs in Japan > 7  Agents not mainly for therapeutic purpose > 72  Intracorporeal diagnostic agents > 722  Various function testing reagents > 7223  Diagnostic reagents for endocrine function
  Classification of Japanese OTC drugs > Nourishing tonics and health supplements > 43 Vitamin containing supplements
  Risk category of Japanese OTC drugs > Third-class OTC drugs > Inorganic and organic chemicals > L-Arginine
  Drugs listed in the Japanese Pharmacopoeia > Chemicals

## Comment
  Therapeutic category: 3999 7223
  ATC code: B05XB01
  Chemical structure group: DG00189
  Product (DG00189): D01126<JP/US>
  Product (mixture): D02397<JP> D08754<JP> D12136<JP>

## Cross-references
  CAS: 1119-34-2
  PubChem: 7848189
  ChEBI: 31235
  LigandBox: D01126
  J-GLOBAL: J237.178B
